# Aryl-carrier protein
KEGG compound C20665
Also called: [Aryl-carrier protein]; Holo-[aryl-carrier protein]

[Properties]
  Formula: HSR

[Reactions]
  ATP + 3,4-Dihydroxybenzoate + Aryl-carrier protein <=> AMP + Diphosphate + 3,4-Dihydroxybenzoyl-[aryl-carrier protein] (R12575, EC 6.2.1.62)
  (3,4-Dihydroxybenzoyl)adenylate + Aryl-carrier protein <=> AMP + 3,4-Dihydroxybenzoyl-[aryl-carrier protein] (R12577, EC 6.2.1.62)
  N-Citryl-spermidine + 3,4-Dihydroxybenzoyl-[aryl-carrier protein] <=> N1-(3,4-Dihydroxybenzoyl)-N8-citryl spermidine + Aryl-carrier protein (R12597)
  N8,N'8-Citryl-bis(spermidine) + 3,4-Dihydroxybenzoyl-[aryl-carrier protein] <=> N1-(3,4-Dihydroxybenzoyl)-N8,N'8-citryl-bis(spermidine) + Aryl-carrier protein (R12600)
  N1-(3,4-Dihydroxybenzoyl)-N8,N'8-citryl-bis(spermidine) + 3,4-Dihydroxybenzoyl-[aryl-carrier protein] <=> Petrobactin + Aryl-carrier protein (R12601)
  (2,3-Dihydroxybenzoyl)adenylate + Aryl-carrier protein <=> AMP + 2,3-Dihydroxybenzoyl-[aryl-carrier protein] (R12776, EC 6.2.1.71)
  ATP + 2,3-Dihydroxybenzoate + Aryl-carrier protein <=> AMP + Diphosphate + 2,3-Dihydroxybenzoyl-[aryl-carrier protein] (R12777, EC 6.2.1.71)

[Comment]
  Generic compound in reaction hierarchy

[Cross-references]
  PubChem: 405226290
